Organism: Halalkalicoccus jeotgali (strain DSM 18796 / CECT 7217 / JCM 14584 / KCTC 4019 / B3)

Sub-pathway: FAD from FMN
Step 1 of 1: FAD synthase, gene ribL (HacjB3_10790), UniProt D8J4S4, EC 2.7.7.2
  FMN + ATP + H(+) = FAD + diphosphate [RHEA:17237]
  Cofactors: a divalent metal cation
  Function: Catalyzes the transfer of the AMP portion of ATP to flavin mononucleotide (FMN) to produce flavin adenine dinucleotide (FAD) coenzyme.
  Evidence for the pathway: by sequence model

Pathway: FAD biosynthesis (cofactor biosynthesis) in Halalkalicoccus jeotgali (strain DSM 18796 / CECT 7217 / JCM 14584 / KCTC 4019 / B3).
